Text mining of the figure suggests these Homo sapiens genes: EPOP, EZH1, EZH2, SUZ12, AEBP2, KDM2B, JARID2, CBX2

Caption: PRC2 composition and normal mechanism of recruitment. Scheme of PRC2 subunits in mammals and drosophila melanogaster, including the core and accessory subunits of PRC2 complex in mammals. (A) Subunits of PRC2.1 and PRC 2.2 protein complex in mammals. The core PRC2.1 contains PCL1/2/3 and the PALI1/2 or EPOP subunits. The binding between the core PRC2, JARID2 and AEBP2 constitutes PRC2.2. (B) The original pathway of PcG recruitment, first discovered in Drosophila melanogaster, has two sequential steps (represented in blue). First, PRC2 is recruited to the chromatin areas with Polycomb Response Elements (PREs) and deposits the repressive H3K27me3 mark via EZH1/2. This mark is recognized by canonical PRC1 (cPRC1) and RING1A/B deposits the ubiquitination on H2AK119. In addition, in mammals (represented in black), PRC2 recruitment occurs at CGIs, via transcription factors, lncRNAs, or an alternative recruitment pathway, in which non-canonical PRC1 (ncPRC1) complexes are recruited in a KDM2B-dependent manner, which deposits the H2AK119 ubiquitination mark recognized by the JARID2 and PCL1/2/3 subunits of PRC2.2 and PRC2.1, respectively. Figure modified from [] and generated in BioRender.com.
Paper: Polycomb Directed Cell Fate Decisions in Development and Cancer. Beatriz German, et al. Epigenomes. 2022 Sep;6(3):28. PMC9497807, F2
Pathway figure: Polycomb Directed Cell Fate Decisions in Development and Cancer
